Bazzani2012 - Genome scale networks of P.falciparum and human hepatocyte (BioModels MODEL1206070000) (part 4 of 9)

Organism: Homo sapiens; Plasmodium falciparum
Publication: PMID 22937810
Annotated as: GO:0040008

Bazzani2012 - Genome scale networks of P.falciparum and human hepatocyte
This model is described in the article:
Network-based assessment of the selectivity of metabolic drug targets in Plasmodium falciparum with respect to human liver metabolism.
Bazzani S, Hoppe A, Holzhütter HG.
BMC Syst Biol. 2012 Aug 31;6(1):118. PMID: 2937810
Abstract:
ABSTRACT:
BACKGROUND: The search for new drug targets for antibiotics against Plasmodium falciparum, a major cause of human deaths, is a pressing scientific issue, as multiple resistance strains spread rapidly. Metabolic network-based analyses may help to identify those parasite's essential enzymes whose homologous counterparts in the human host cells are either absent, non-essential or relatively less essential. RESULTS:
Using the well-curated metabolic networks PlasmoNet of the parasite Plasmodium falciparum and HepatoNet1 of the human hepatocyte, the selectivity of 48 experimental antimalarial drug targets was analyzed. Applying in silico gene deletions, 24 of these drug targets were found to be perfectly selective, in that they were essential for the parasite but non-essential for the human cell. The selectivity of a subset of enzymes, that were essential in both models, was evaluated with the reduced fitness concept. It was, then, possible to quantify the reduction in functional fitness of the two networks under the progressive inhibition of the same enzymatic activity. Overall, this in silico analysis provided a selectivity ranking that was in line with numerous in vivo and in vitro observations. CONCLUSIONS:
Genome-scale models can be useful to depict and quantify the effects of enzymatic inhibitions on the impaired production of biomass components. From the perspective of a host-pathogen metabolic interaction, an estimation of the drug targets-induced consequences can be beneficial for the development of a selective anti-parasitic drug.

4. Q00002_c: 2 O2.- [cytosol] + 2 H+ [cytosol] <=> active-superoxide-dismutase [cytosol] + H2O2 [cytosol] + Oxygen [cytosol]
5. Q00002_m: 2 O2.- [mitochondrion] + 2 H+ [mitochondrion] <=> active-superoxide-dismutase [mitochondrion] + Oxygen [mitochondrion] + H2O2 [mitochondrion]
6. Q00002_v: 2 O2.- [food_vacuole] + 2 H+ [food_vacuole] <=> active-superoxide-dismutase [food_vacuole] + Oxygen [food_vacuole] + H2O2 [food_vacuole]
7. Q00005_c: 3 Oxidized ferredoxin [cytosol] + 2 H2O [cytosol] + NH3 [cytosol] <=> Nitrite [cytosol] + 6 H+ [cytosol] + 3 Reduced ferredoxin [cytosol]
8. Q00006_c: 2 H+ [cytosol] + Reduced ferredoxin [cytosol] <=> Hydrogen + Oxidized ferredoxin [cytosol]
9. Q00007_c: 5,10-Methylenetetrahydrofolate [cytosol] + 2 H+ [cytosol] + Reduced ferredoxin [cytosol] <=> 5-Methyltetrahydrofolate + Oxidized ferredoxin [cytosol]
10. Q00008_c: Oxidized ferredoxin [cytosol] + 2 L-Glutamate [cytosol] <=> L-Glutamine [cytosol] + 2-Oxoglutarate [cytosol] + 2 H+ [cytosol] + Reduced ferredoxin [cytosol]
11. Q00010_c: N,N-Dimethylglycine [cytosol] + NAD+ [cytosol] + H2O [cytosol] <=> Sarcosine [cytosol] + H+ [cytosol] + NADH [cytosol] + Formaldehyde [cytosol]
12. Q00010_m: N,N-Dimethylglycine [mitochondrion] + NAD+ [mitochondrion] + H2O [mitochondrion] <=> Sarcosine [mitochondrion] + NADH [mitochondrion] + Formaldehyde [mitochondrion] + H+ [mitochondrion]
13. Q00011_c: NAD+ [cytosol] + H2O [cytosol] + Sarcosine [cytosol] <=> Glycine [cytosol] + H+ [cytosol] + NADH [cytosol] + Formaldehyde [cytosol]
14. Q00011_m: Sarcosine [mitochondrion] + NAD+ [mitochondrion] + H2O [mitochondrion] <=> Glycine [mitochondrion] + NADH [mitochondrion] + Formaldehyde [mitochondrion] + H+ [mitochondrion]
15. Q00012_c: ATP [cytosol] + L-Glutamate [cytosol] <=> Tetrahydrofolyl-[Glu](n) + Orthophosphate [cytosol] + ADP [cytosol]
16. Q00015_a: 4 Cytochrome c [apicoplast] + Oxygen [apicoplast] <=> H+-pumped [apicoplast] + 4 Cytochrome c oxidized [apicoplast] + 2 H2O [apicoplast]
17. Q00015_c: 4 Cytochrome c [cytosol] + Oxygen [cytosol] <=> H+-pumped [cytosol] + 2 H2O [cytosol] + 4 Cytochrome c oxidized [cytosol]
18. Q00015_m: 4 Cytochrome c [mitochondrion] + Oxygen [mitochondrion] <=> 4 Cytochrome c oxidized [mitochondrion] + H+-pumped [mitochondrion] + 2 H2O [mitochondrion]
19. Q00016_m: (S)-Dihydroorotate [mitochondrion] + Ubiquinone [mitochondrion] <=> Ubiquinol [mitochondrion] + Orotate [mitochondrion]
20. Q00018_c: Ubiquinone [cytosol] + (R)-Lactate [cytosol] <=> Ubiquinol [cytosol] + Pyruvate [cytosol]
21. Q00019_a: Geranylgeranyl diphosphate [apicoplast] + Protein L-cysteine [apicoplast] <=> Pyrophosphate [apicoplast] + a S-geranylgeranyl protein [apicoplast]
22. Q00019_c: Geranylgeranyl diphosphate [cytosol] + Protein L-cysteine [cytosol] <=> Pyrophosphate [cytosol] + a S-geranylgeranyl protein [cytosol]
23. Q00024_c: N-D-Ribosylpurine + Arsenate ion <=> ribose-1-arsenate + Purine
24. Q00028_c: Canavanine + H2O [cytosol] <=> L-Canaline + Urea
25. Q00035_c: Apo-[carboxylase] + ATP [cytosol] + Biotin [cytosol] <=> AMP [cytosol] + Pyrophosphate [cytosol] + Holo-[carboxylase] [cytosol]
26. Q00036_a: 1-Acyl-sn-glycerol 3-phosphate [apicoplast] + Fatty_acid_PL_ACP <=> Acyl-carrier protein [apicoplast] + Phosphatidate [apicoplast]
27. Q00047_c: Protein N(tau)-phospho-L-histidine + D-Fructose [cytosol] <=> Protein histidine + D-Fructose 6-phosphate [cytosol]
28. Q00052_c: Protein L-cysteine [cytosol] + trans,trans-Farnesyl diphosphate [cytosol] <=> Protein C-terminal S-farnesyl-L-cysteine [cytosol] + Pyrophosphate [cytosol]
29. Q00053_c: Tetrahydrofolyl-[Glu](n) + ATP [cytosol] + Formate [cytosol] <=> 10-Formyltetrahydrofolylpolyglutamate + Orthophosphate [cytosol] + ADP [cytosol]
30. Q00055_c: (S)-Lactate [cytosol] + Quinone <=> Hydroquinone + Pyruvate [cytosol]
31. Q00060_c: Propenoyl-CoA + Reduced flavoprotein <=> Oxidized flavoprotein + Propanoyl-CoA [cytosol]
32. Q00061_c: Aminoimidazole ribotide <=> 4-Amino-2-methyl-5-phosphomethylpyrimidine
33. Q00062_c: Glutaredoxin disulfide + 2 Glutathione [cytosol] <=> Glutaredoxin + Glutathione disulfide [cytosol]
34. Q00064_c: H2O [cytosol] + GDP-mannose [cytosol] <=> GDP [cytosol] + D-Mannose
35. Q00065_c: CTP [cytosol] + GDP-mannose [cytosol] <=> dCTP [cytosol] + H2O [cytosol] + Oxidized flavodoxin [cytosol]
36. Q00070_c: 2 H2O [cytosol] + GDP-L-galactose <=> L-Galactose + GMP [cytosol] + Orthophosphate [cytosol]
37. Q00071_a: Oxygen [apicoplast] + Stearoyl-[acyl-carrier protein] [apicoplast] + Reduced ferredoxin [apicoplast] <=> Oxidized ferredoxin [apicoplast] + Oleoyl-[acyl-carrier protein] [apicoplast] + 2 H2O [apicoplast]
38. Q00071_c: Stearoyl-[acyl-carrier protein] [cytosol] + Reduced ferredoxin [cytosol] + Oxygen [cytosol] <=> 2 H2O [cytosol] + Oxidized ferredoxin [cytosol] + Oleoyl-[acyl-carrier protein] [cytosol]
39. Q00071_er: Oxygen [endoplasmic_reticulum] + Reduced ferredoxin [endoplasmic_reticulum] + Stearoyl-[acyl-carrier protein] [endoplasmic_reticulum] <=> 2 H2O [endoplasmic_reticulum] + Oxidized ferredoxin [endoplasmic_reticulum] + Oleoyl-[acyl-carrier protein] [endoplasmic_reticulum]
40. Q00073_c: Reduced flavodoxin [cytosol] + UTP [cytosol] <=> H2O [cytosol] + Oxidized flavodoxin [cytosol] + dUTP [cytosol]
41. Q00075_c: L-Galactono-1,4-lactone + 2 Cytochrome c oxidized [cytosol] <=> Ascorbate [cytosol] + 2 Cytochrome c [cytosol]
42. Q00076_c: UDP-glucose [cytosol] + 4-Aminobenzoate [cytosol] <=> UDP [cytosol] + p-aminobenzoate-beta-D-glucopyranosyl ester
43. Q00079_c: FAD [cytosol] + L-Proline [cytosol] <=> FADH2 [cytosol] + (S)-1-Pyrroline-5-carboxylate
44. Q00080_m: Ubiquinol [mitochondrion] + 2 Cytochrome c oxidized [mitochondrion] <=> 2 Cytochrome c [mitochondrion] + active-cytochrome-c-reductase + Ubiquinone [mitochondrion] + H+-pumped [mitochondrion]
45. Q00082_c: Acetyl-CoA [cytosol] + Malonyl-[acyl-carrier protein] [cytosol] <=> CoA [cytosol] + Acetoacetyl-[acp] [cytosol] + CO2 [cytosol]
46. Q00083_a: Reduced flavodoxin [apicoplast] + NADP+ [apicoplast] <=> Oxidized flavodoxin [apicoplast] + H+ [apicoplast] + NADPH [apicoplast]
47. Q00083_m: Reduced flavodoxin [mitochondrion] + NADP+ [mitochondrion] <=> Oxidized flavodoxin [mitochondrion] + NADPH [mitochondrion] + H+ [mitochondrion]
48. Q00085_a: sn-Glycerol 3-phosphate [apicoplast] + Fatty_acid_PL_ACP <=> 1-Acyl-sn-glycerol 3-phosphate [apicoplast] + Acyl-carrier protein [apicoplast]
49. Q00087_a: Malonyl-[acyl-carrier protein] [apicoplast] <=> CO2 [apicoplast] + Acetyl-[acyl-carrier protein] [apicoplast]
50. Q00087_c: Malonyl-[acyl-carrier protein] [cytosol] <=> CO2 [cytosol] + Acetyl-[acyl-carrier protein] [cytosol]
51. Q00088_a: CoA [apicoplast] + ATP [apicoplast] + Octanoic acid [apicoplast] <=> AMP [apicoplast] + Pyrophosphate [apicoplast] + Octanoyl-CoA [apicoplast]
52. Q00088_c: CoA [cytosol] + ATP [cytosol] + Octanoic acid [cytosol] <=> Pyrophosphate [cytosol] + AMP [cytosol] + Octanoyl-CoA [cytosol]
53. Q00089_c: 2'-Hydroxygenistein [cytosol] + Dimethylallyl diphosphate [cytosol] <=> Luteone [cytosol] + Pyrophosphate [cytosol]
54. Q00089_m: 2'-Hydroxygenistein [mitochondrion] + Dimethylallyl diphosphate [mitochondrion] <=> Pyrophosphate [mitochondrion] + Luteone [mitochondrion]
55. Q00090_c: Genistein [cytosol] + Dimethylallyl diphosphate [cytosol] <=> Pyrophosphate [cytosol] + Wighteone [cytosol]
56. Q00090_m: Genistein [mitochondrion] + Dimethylallyl diphosphate [mitochondrion] <=> Pyrophosphate [mitochondrion] + Wighteone [mitochondrion]
57. Q00091_c: 2'-Hydroxygenistein [cytosol] + Dimethylallyl diphosphate [cytosol] <=> Pyrophosphate [cytosol] + 2,3-dehydrokievitone [cytosol]
58. Q00091_m: 2'-Hydroxygenistein [mitochondrion] + Dimethylallyl diphosphate [mitochondrion] <=> Pyrophosphate [mitochondrion] + 2,3-dehydrokievitone [mitochondrion]
59. Q00092_c: 2'-Hydroxygenistein [cytosol] + Dimethylallyl diphosphate [cytosol] <=> Pyrophosphate [cytosol] + Licoisoflavone A [cytosol]
60. Q00092_m: 2'-Hydroxygenistein [mitochondrion] + Dimethylallyl diphosphate [mitochondrion] <=> Pyrophosphate [mitochondrion] + Licoisoflavone A [mitochondrion]
61. Q00093_c: Genistein [cytosol] + Dimethylallyl diphosphate [cytosol] <=> isowighteone [cytosol] + Pyrophosphate [cytosol]
62. Q00093_m: Genistein [mitochondrion] + Dimethylallyl diphosphate [mitochondrion] <=> Pyrophosphate [mitochondrion] + isowighteone [mitochondrion]
63. Q00094_c: Genistein [cytosol] + Dimethylallyl diphosphate [cytosol] <=> Pyrophosphate [cytosol] + lupiwighteone [cytosol]
64. Q00094_m: Genistein [mitochondrion] + Dimethylallyl diphosphate [mitochondrion] <=> Pyrophosphate [mitochondrion] + lupiwighteone [mitochondrion]
65. Q00096_a: Dihydrolipoate [apicoplast] + NAD+ [apicoplast] <=> NADH [apicoplast] + H+ [apicoplast] + Lipoate [apicoplast]
66. Q00096_c: NAD+ [cytosol] + Dihydrolipoate [cytosol] <=> H+ [cytosol] + Lipoate [cytosol] + NADH [cytosol]
67. Q00096_m: Dihydrolipoate [mitochondrion] + NAD+ [mitochondrion] <=> NADH [mitochondrion] + Lipoate [mitochondrion] + H+ [mitochondrion]
68. Q00097_m: Ubiquinone [mitochondrion] + (S)-Malate [mitochondrion] <=> Ubiquinol [mitochondrion] + Oxaloacetate [mitochondrion]
69. Q00100_m: Orthophosphate [mitochondrion] + H+-pumped [mitochondrion] + ADP [mitochondrion] <=> ATP [mitochondrion] + H2O [mitochondrion]
70. Q00101_c: H2O [cytosol] + (R)-S-Lactoylglutathione [cytosol] <=> active-glyoxalase-II [cytosol] + (R)-Lactate [cytosol] + Glutathione [cytosol]
71. Q00101_m: (R)-S-Lactoylglutathione [mitochondrion] + H2O [mitochondrion] <=> (R)-Lactate [mitochondrion] + active-glyoxalase-II [mitochondrion] + Glutathione [mitochondrion]
72. Q00102_c: Dihydrolipoamide [cytosol] + FAD [cytosol] <=> FADH2 [cytosol] + Lipoamide [cytosol]
73. Q00103_c: FADH2 [cytosol] + NAD+ [cytosol] <=> H+ [cytosol] + NADH [cytosol] + FAD [cytosol]
74. Q00104_c: 3-methyl-1-hydroxybutylthiamine diphosphate + Lipoamide [cytosol] <=> S-(3-Methylbutanoyl)-dihydrolipoamide + Thiamin diphosphate [cytosol]
75. Q00105_c: S-(3-Methylbutanoyl)-dihydrolipoamide + CoA [cytosol] <=> 3-Methylbutanoyl-CoA [cytosol] + Dihydrolipoamide [cytosol]
76. Q00106_c: S-(3-Methylbutanoyl)-dihydrolipoamide + 2-methyl-1-hydroxybutylthiamine diphosphate <=> Thiamin diphosphate [cytosol] + S-(2-Methylbutanoyl)-dihydrolipoamide
77. Q00107_c: CoA [cytosol] + S-(2-Methylbutanoyl)-dihydrolipoamide <=> (S)-2-Methylbutanoyl-CoA [cytosol] + Dihydrolipoamide [cytosol]
78. Q00108_m: Thiamin diphosphate [mitochondrion] + 2-Oxoadipate <=> CO2 [mitochondrion] + 4-carboxy-1-hydroxybutylthiamine diphosphate [mitochondrion]
79. Q00109_c: 4-carboxy-1-hydroxybutylthiamine diphosphate [cytosol] + Lipoamide [cytosol] <=> Thiamin diphosphate [cytosol] + S-Glutaryldihydrolipoamide [cytosol]
80. Q00111_c: 5 ATP [cytosol] + 5-Methyltetrahydrofolate + 5 L-Glutamate [cytosol] <=> 5-methyltetrahydrofolate polyglutamate + 5 Orthophosphate [cytosol] + 5 ADP [cytosol]
81. Q00112_c: 5,10-methenyl-H4PteGlu(n) + H2O [cytosol] <=> 10-Formyltetrahydrofolylpolyglutamate + H+ [cytosol]
82. Q00113_c: 5,10-methylenetetrahydrofolate polyglutamate + NADP+ [cytosol] <=> 5,10-methenyl-H4PteGlu(n) + NADPH [cytosol] + H+ [cytosol]
83. Q00114_c: Tetrahydrofolyl-[Glu](n) + L-Serine [cytosol] <=> Glycine [cytosol] + 5,10-methylenetetrahydrofolate polyglutamate
84. Q00115_c: D-Ribose 5-phosphate [cytosol] + dATP [cytosol] <=> 5-Phospho-alpha-D-ribose 1-diphosphate [cytosol] + dAMP [cytosol]
85. Q00116_c: Palmitoyl-CoA [cytosol] + Protein L-cysteine [cytosol] <=> CoA [cytosol] + C17202_c
86. Q00117_a: (9Z)-Hexadecenoic acid [apicoplast] + CoA [apicoplast] + ATP [apicoplast] <=> AMP [apicoplast] + Pyrophosphate [apicoplast] + (9Z)-Hexadecenoyl-CoA [apicoplast]
87. Q00117_c: CoA [cytosol] + ATP [cytosol] + (9Z)-Hexadecenoic acid [cytosol] <=> Pyrophosphate [cytosol] + AMP [cytosol] + (9Z)-Hexadecenoyl-CoA [cytosol]
88. Q00118_a: CoA [apicoplast] + ATP [apicoplast] + Octadecanoic acid [apicoplast] <=> AMP [apicoplast] + Pyrophosphate [apicoplast] + Stearoyl-CoA [apicoplast]
89. Q00118_c: Octadecanoic acid [cytosol] + CoA [cytosol] + ATP [cytosol] <=> Pyrophosphate [cytosol] + AMP [cytosol] + Stearoyl-CoA [cytosol]
90. Q00119_a: CoA [apicoplast] + (9Z)-Octadecenoic acid [apicoplast] + ATP [apicoplast] <=> Oleoyl-CoA [apicoplast] + AMP [apicoplast] + Pyrophosphate [apicoplast]
91. Q00119_c: CoA [cytosol] + ATP [cytosol] + (9Z)-Octadecenoic acid [cytosol] <=> Pyrophosphate [cytosol] + AMP [cytosol] + Oleoyl-CoA [cytosol]
92. Q00120_a: CoA [apicoplast] + Linoleate [apicoplast] + ATP [apicoplast] <=> AMP [apicoplast] + Pyrophosphate [apicoplast] + Linoleoyl-CoA [apicoplast]
93. Q00120_c: CoA [cytosol] + Linoleate [cytosol] + ATP [cytosol] <=> Pyrophosphate [cytosol] + AMP [cytosol] + Linoleoyl-CoA [cytosol]
94. Q00121_c: H2O [cytosol] + Pyridoxal phosphate <=> Orthophosphate [cytosol] + Pyridoxal [cytosol]
95. Q00122_c: Pyridoxine phosphate [cytosol] + H2O [cytosol] <=> Orthophosphate [cytosol] + Pyridoxine [cytosol]
96. Q00123_c: Pyridoxamine phosphate + H2O [cytosol] <=> Orthophosphate [cytosol] + Pyridoxamine
97. Q00124_c: H+ [cytosol] + Oxygen [cytosol] + NADH [cytosol] + [eIF5A-precursor]-deoxyhypusine <=> NAD+ [cytosol] + H2O [cytosol] + Protein N6-[(R)-4-amino-2-hydroxybutyl]-L-lysine
98. Q00125_a: Oxygen [apicoplast] + Stearoyl-[acyl-carrier protein] [apicoplast] + 2 H+ [apicoplast] + 2 Ferrocytochrome b5 [apicoplast] <=> 2 Ferricytochrome b5 [apicoplast] + Oleoyl-[acyl-carrier protein] [apicoplast] + 2 H2O [apicoplast]
99. Q00125_er: Oxygen [endoplasmic_reticulum] + 2 Ferrocytochrome b5 [endoplasmic_reticulum] + 2 H+ [endoplasmic_reticulum] + Stearoyl-[acyl-carrier protein] [endoplasmic_reticulum] <=> 2 H2O [endoplasmic_reticulum] + Oleoyl-[acyl-carrier protein] [endoplasmic_reticulum] + 2 Ferricytochrome b5 [endoplasmic_reticulum]
100. Q00126_a: Oxygen [apicoplast] + 2 H+ [apicoplast] + 2 Ferrocytochrome b5 [apicoplast] + Hexadecanoyl-[acp] [apicoplast] <=> 2 Ferricytochrome b5 [apicoplast] + C16520_a + 2 H2O [apicoplast]
101. Q00126_er: Oxygen [endoplasmic_reticulum] + 2 Ferrocytochrome b5 [endoplasmic_reticulum] + 2 H+ [endoplasmic_reticulum] + Hexadecanoyl-[acp] [endoplasmic_reticulum] <=> 2 H2O [endoplasmic_reticulum] + 2 Ferricytochrome b5 [endoplasmic_reticulum] + C16520_er
102. Q00127_a: CO2 [apicoplast] + H2O [apicoplast] <=> HCO3- [apicoplast]
103. Q00128_a: L-Cysteine [apicoplast] + Protein L-cysteine [apicoplast] <=> protein-S-sulfanylcysteine [apicoplast] + L-Alanine [apicoplast]
104. Q00128_m: L-Cysteine [mitochondrion] + Protein L-cysteine [mitochondrion] <=> L-Alanine [mitochondrion] + protein-S-sulfanylcysteine [mitochondrion]
105. Q00129_a: 2 Fe2+ [apicoplast] + protein-S-sulfanylcysteine [apicoplast] + Reduced ferredoxin [apicoplast] <=> Oxidized ferredoxin [apicoplast] + Protein L-cysteine [apicoplast] + Fe-S complex [apicoplast]
106. Q00129_er: 2 Fe2+ [endoplasmic_reticulum] + protein-S-sulfanylcysteine [endoplasmic_reticulum] + Reduced ferredoxin [endoplasmic_reticulum] <=> Protein L-cysteine [endoplasmic_reticulum] + Oxidized ferredoxin [endoplasmic_reticulum] + Fe-S complex [endoplasmic_reticulum]
107. Q00129_m: Reduced ferredoxin [mitochondrion] + 2 Fe2+ [mitochondrion] + protein-S-sulfanylcysteine [mitochondrion] <=> Fe-S complex [mitochondrion] + Protein L-cysteine [mitochondrion] + Oxidized ferredoxin [mitochondrion]
108. Q00130_c: N-Acetyl-D-glucosaminyldiphosphodolichol + 10 Dolichyl phosphate D-mannose [cytosol] <=> Dolichyl diphosphooligosaccharide [cytosol]
109. Q00131_c: Dolichyl phosphate D-mannose [cytosol] <=> Lipid-linked oligosaccharide + Dolichyl phosphate [cytosol]
110. Q00132_c: H+ [cytosol] + Dehydrodolichol diphosphate + NADH [cytosol] <=> NAD+ [cytosol] + Dolichyl diphosphate [cytosol]
111. Q00133_c: 8 Isopentenyl diphosphate [cytosol] + trans,trans,cis-Geranylgeranyl diphosphate [cytosol] <=> 8 Pyrophosphate [cytosol] + Dehydrodolichol diphosphate
112. Q00134_er: 3 Dolichyl phosphate D-mannose [endoplasmic_reticulum] + G00145_er <=> 3 Dolichyl phosphate [endoplasmic_reticulum] + ManAlpha1-2ManAlpha1-6ManAlpha1-4GlcN-PI-Palm [endoplasmic_reticulum]
113. Q00135_er: ManAlpha1-2ManAlpha1-6ManAlpha1-4GlcN-PI-Palm [endoplasmic_reticulum] + Dolichyl phosphate D-mannose [endoplasmic_reticulum] <=> Dolichyl phosphate [endoplasmic_reticulum] + ManAlpha1-2ManAlpha1-2ManAlpha1-6ManAlpha1-4GlcN-PI-Palm
114. Q00136_er: Phosphatidylethanolamine [endoplasmic_reticulum] + ManAlpha1-2ManAlpha1-2ManAlpha1-6ManAlpha1-4GlcN-PI-Palm <=> EtN-P6-ManAlpha1-2ManAlpha1-2ManAlpha1-6ManAlpha1-4GlcN-PI-Palm [endoplasmic_reticulum]
115. Q00137_a: Phosphatidylethanolamine [apicoplast] + ManAlpha1-2ManAlpha1-6ManAlpha1-4GlcN-PI-Palm [apicoplast] <=> EtN-P6-ManAlpha1-2ManAlpha1-6ManAlpha1-4GlcN-PI-Palm [apicoplast]
116. Q00137_er: Phosphatidylethanolamine [endoplasmic_reticulum] + ManAlpha1-2ManAlpha1-6ManAlpha1-4GlcN-PI-Palm [endoplasmic_reticulum] <=> EtN-P6-ManAlpha1-2ManAlpha1-6ManAlpha1-4GlcN-PI-Palm [endoplasmic_reticulum]
117. Q00138_er: EtN-P6-ManAlpha1-2ManAlpha1-6ManAlpha1-4GlcN-PI-Palm [endoplasmic_reticulum] + Dolichyl phosphate D-mannose [endoplasmic_reticulum] <=> Dolichyl phosphate [endoplasmic_reticulum] + EtN-P6-ManAlpha1-2ManAlpha1-2ManAlpha1-6ManAlpha1-4GlcN-PI-Palm [endoplasmic_reticulum]
118. Q00139_a: EtN-P6-ManAlpha1-2ManAlpha1-6ManAlpha1-4GlcN-PI-Palm [apicoplast] + EtN-P6-ManAlpha1-2ManAlpha1-2ManAlpha1-6ManAlpha1-4GlcN-PI-Palm [apicoplast] + Protein [apicoplast] <=> GPI-protein [apicoplast]
119. Q00139_er: EtN-P6-ManAlpha1-2ManAlpha1-6ManAlpha1-4GlcN-PI-Palm [endoplasmic_reticulum] + EtN-P6-ManAlpha1-2ManAlpha1-2ManAlpha1-6ManAlpha1-4GlcN-PI-Palm [endoplasmic_reticulum] + Protein [endoplasmic_reticulum] <=> GPI-protein [endoplasmic_reticulum]
120. Q00140_m: (S)-3-Methyl-2-oxopentanoic acid [mitochondrion] + CoA [mitochondrion] + NAD+ [mitochondrion] <=> NADH [mitochondrion] + CO2 [mitochondrion] + (S)-2-Methylbutanoyl-CoA [mitochondrion]
121. Q00141_a: Phosphatidylcholine [apicoplast] + Cholesterol [apicoplast] <=> Cholesterol ester + 1-Acyl-sn-glycero-3-phosphocholine [apicoplast]
122. Q00142_a: Oxygen [apicoplast] + 2 H+ [apicoplast] + 2 Ferrocytochrome b5 [apicoplast] + Palmitoyl-CoA [apicoplast] <=> 2 Ferricytochrome b5 [apicoplast] + (9Z)-Hexadecenoyl-CoA [apicoplast] + 2 H2O [apicoplast]
123. Q00142_er: Oxygen [endoplasmic_reticulum] + Palmitoyl-CoA [endoplasmic_reticulum] + 2 Ferrocytochrome b5 [endoplasmic_reticulum] + 2 H+ [endoplasmic_reticulum] <=> 2 H2O [endoplasmic_reticulum] + (9Z)-Hexadecenoyl-CoA [endoplasmic_reticulum] + 2 Ferricytochrome b5 [endoplasmic_reticulum]
124. Q00143_a: 2-C-Methyl-D-erythritol 2,4-cyclodiphosphate + 2 H+ [apicoplast] + Reduced ferredoxin [apicoplast] <=> Oxidized ferredoxin [apicoplast] + 1-Hydroxy-2-methyl-2-butenyl 4-diphosphate + H2O [apicoplast]
125. Q00144_c: 5'-methylthioinosine + Orthophosphate [cytosol] <=> Hypoxanthine [cytosol] + S-Methyl-5-thio-D-ribose 1-phosphate
126. Q00145_c: H2O [cytosol] + 5'-Methylthioadenosine <=> 5'-methylthioinosine + NH3 [cytosol]
127. Q00146_a: H2O [apicoplast] + XDP [apicoplast] <=> Orthophosphate [apicoplast] + Xanthosine 5'-phosphate [apicoplast]
128. Q00146_c: XDP [cytosol] + H2O [cytosol] <=> Xanthosine 5'-phosphate [cytosol] + Orthophosphate [cytosol]
129. Q00147_a: Thioredoxin [apicoplast] + H2O2 [apicoplast] <=> Oxidized thioredoxin [apicoplast] + 2 H2O [apicoplast]
130. Q00147_c: Thioredoxin [cytosol] + H2O2 [cytosol] <=> 2 H2O [cytosol] + Oxidized thioredoxin [cytosol]
131. Q00147_m: Thioredoxin [mitochondrion] + H2O2 [mitochondrion] <=> Oxidized thioredoxin [mitochondrion] + 2 H2O [mitochondrion]
132. Q00148_a: Glutathione [apicoplast] + toxic nucleophile [apicoplast] <=> active-glutathione-transferase [apicoplast] + R-S-Glutathione [apicoplast]
133. Q00148_c: toxic nucleophile [cytosol] + Glutathione [cytosol] <=> active-glutathione-transferase [cytosol] + R-S-Glutathione [cytosol]
134. Q00149_c: 3 NADPH [cytosol] + Heme [cytosol] + 3 Oxygen [cytosol] <=> Biliverdin + 3 H2O [cytosol] + 3 NADP+ [cytosol] + Fe2+ [cytosol] + CO
135. Q00150_c: H+ [cytosol] + Dihydroceramide + Oxygen [cytosol] + NADH [cytosol] <=> NAD+ [cytosol] + 2 H2O [cytosol] + N-Acylsphingosine [cytosol]
136. Q00151_v: Oxyhemoglobin [food_vacuole] + H2O [food_vacuole] <=> 0.01 L-Cysteine [food_vacuole] + 0.02 L-Methionine [food_vacuole] + 0.12 L-Leucine [food_vacuole] + 0.05 L-Proline [food_vacuole] + 0.07 L-Histidine [food_vacuole] + 0.0035 Ferriprotoporphyrin_IX [food_vacuole] + 0.04 L-Glutamate [food_vacuole] + 0.05 L-Phenylalanine [food_vacuole] + 0.08 L-Lysine [food_vacuole] + 0.03 L-Asparagine [food_vacuole] + 0.12 L-Alanine [food_vacuole] + 0.02 L-Tyrosine [food_vacuole] + 0.05 L-Aspartate [food_vacuole] + 0.11 L-Valine [food_vacuole] + 0.02 L-Arginine [food_vacuole] + 0.01 L-Tryptophan [food_vacuole] + 0.05 L-Threonine [food_vacuole] + 0.01 L-Glutamine [food_vacuole] + 0.07 Glycine [food_vacuole] + 0.05 L-Serine [food_vacuole]
137. Q00152_c: Ferriprotoporphyrin_IX [cytosol] + 2 Glutathione [cytosol] <=> Glutathione disulfide [cytosol] + Fe2+ [cytosol]
138. Q00153_v: Ferriprotoporphyrin_IX [food_vacuole] <=> Hemozoin
139. Q00154_a: Protein [apicoplast] + Fe-S complex [apicoplast] <=> Fe-S-protein [apicoplast]
140. Q00154_c: Protein [cytosol] + Fe-S complex [cytosol] <=> Fe-S-protein [cytosol]
141. Q00154_m: Protein [mitochondrion] + Fe-S complex [mitochondrion] <=> Fe-S-protein [mitochondrion]
142. Q00155_a: 0.403 dATP [apicoplast] + 0.097 dGTP [apicoplast] + 0.097 dCTP [apicoplast] + 0.403 dTTP [apicoplast] <=> DNA [apicoplast] + Pyrophosphate [apicoplast]
143. Q00155_m: 0.403 dTTP [mitochondrion] + 0.403 dATP [mitochondrion] + 0.097 dGTP [mitochondrion] + 0.097 dCTP [mitochondrion] <=> Pyrophosphate [mitochondrion] + DNA [mitochondrion]
144. Q00155_n: 0.403 dTTP [nucleus] + 0.097 dCTP [nucleus] + 0.097 dGTP [nucleus] + 0.403 dATP [nucleus] <=> Pyrophosphate [nucleus] + DNA [nucleus]
145. Q00156_n: 0.31 UTP [nucleus] + 0.14 GTP [nucleus] + 0.45 ATP [nucleus] + 0.1 CTP [nucleus] <=> Pyrophosphate [nucleus] + mRNA_n [nucleus]
146. Q00157_n: 0.33 UTP [nucleus] + 0.27 GTP [nucleus] + 0.19 ATP [nucleus] + 0.21 CTP [nucleus] <=> Pyrophosphate [nucleus] + C16636_n
147. Q00158_n: 0.32 UTP [nucleus] + 0.24 GTP [nucleus] + 0.29 ATP [nucleus] + 0.15 CTP [nucleus] <=> Pyrophosphate [nucleus] + tRNA(Tyr) [nucleus]
148. Q00159_n: 0.29 UTP [nucleus] + 0.28 GTP [nucleus] + 0.22 ATP [nucleus] + 0.21 CTP [nucleus] <=> Pyrophosphate [nucleus] + tRNA(Ala) [nucleus]
149. Q00160_n: 0.28 UTP [nucleus] + 0.25 GTP [nucleus] + 0.28 ATP [nucleus] + 0.19 CTP [nucleus] <=> Pyrophosphate [nucleus] + tRNA(Arg) [nucleus]
150. Q00161_n: 0.31 UTP [nucleus] + 0.26 GTP [nucleus] + 0.24 ATP [nucleus] + 0.19 CTP [nucleus] <=> Pyrophosphate [nucleus] + tRNA(Asn) [nucleus]
151. Q00162_n: 0.32 UTP [nucleus] + 0.22 GTP [nucleus] + 0.28 ATP [nucleus] + 0.18 CTP [nucleus] <=> Pyrophosphate [nucleus] + tRNA(Asp) [nucleus]
152. Q00163_n: 0.3 UTP [nucleus] + 0.22 GTP [nucleus] + 0.31 ATP [nucleus] + 0.17 CTP [nucleus] <=> Pyrophosphate [nucleus] + tRNA(Cys) [nucleus]
153. Q00164_n: 0.32 UTP [nucleus] + 0.2 GTP [nucleus] + 0.31 ATP [nucleus] + 0.17 CTP [nucleus] <=> Pyrophosphate [nucleus] + tRNA(Gln) [nucleus]
154. Q00165_n: 0.28 UTP [nucleus] + 0.26 GTP [nucleus] + 0.22 ATP [nucleus] + 0.24 CTP [nucleus] <=> Pyrophosphate [nucleus] + tRNA(Glu) [nucleus]
155. Q00166_n: 0.33 UTP [nucleus] + 0.19 GTP [nucleus] + 0.3 ATP [nucleus] + 0.18 CTP [nucleus] <=> Pyrophosphate [nucleus] + tRNA(Gly) [nucleus]
156. Q00167_n: 0.35 UTP [nucleus] + 0.22 GTP [nucleus] + 0.26 ATP [nucleus] + 0.17 CTP [nucleus] <=> Pyrophosphate [nucleus] + tRNA(His) [nucleus]
157. Q00168_n: 0.28 UTP [nucleus] + 0.26 GTP [nucleus] + 0.28 ATP [nucleus] + 0.18 CTP [nucleus] <=> Pyrophosphate [nucleus] + tRNA(Ile) [nucleus]
158. Q00169_n: 0.27 UTP [nucleus] + 0.26 GTP [nucleus] + 0.27 ATP [nucleus] + 0.2 CTP [nucleus] <=> Pyrophosphate [nucleus] + tRNA(Leu) [nucleus]
159. Q00170_n: 0.29 UTP [nucleus] + 0.28 GTP [nucleus] + 0.21 ATP [nucleus] + 0.22 CTP [nucleus] <=> Pyrophosphate [nucleus] + tRNA(Lys) [nucleus]
160. Q00171_n: 0.25 UTP [nucleus] + 0.26 GTP [nucleus] + 0.27 ATP [nucleus] + 0.22 CTP [nucleus] <=> Pyrophosphate [nucleus] + tRNA(Met) [nucleus]
161. Q00172_n: 0.27 UTP [nucleus] + 0.28 GTP [nucleus] + 0.26 ATP [nucleus] + 0.19 CTP [nucleus] <=> Pyrophosphate [nucleus] + tRNA(Phe) [nucleus]
162. Q00173_n: 0.31 UTP [nucleus] + 0.29 GTP [nucleus] + 0.2 ATP [nucleus] + 0.2 CTP [nucleus] <=> Pyrophosphate [nucleus] + tRNA(Pro) [nucleus]
163. Q00174_n: 0.29 UTP [nucleus] + 0.25 GTP [nucleus] + 0.26 ATP [nucleus] + 0.2 CTP [nucleus] <=> Pyrophosphate [nucleus] + tRNA(Ser) [nucleus]
164. Q00175_n: 0.28 UTP [nucleus] + 0.25 GTP [nucleus] + 0.26 ATP [nucleus] + 0.21 CTP [nucleus] <=> Pyrophosphate [nucleus] + tRNA(Thr) [nucleus]
165. Q00176_n: 0.28 UTP [nucleus] + 0.23 GTP [nucleus] + 0.3 ATP [nucleus] + 0.19 CTP [nucleus] <=> Pyrophosphate [nucleus] + tRNA(Trp) [nucleus]
166. Q00177_n: 0.25 UTP [nucleus] + 0.26 GTP [nucleus] + 0.23 ATP [nucleus] + 0.26 CTP [nucleus] <=> Pyrophosphate [nucleus] + tRNA(Val) [nucleus]
167. Q00178_a: 0.05 CTP [apicoplast] + 0.08 GTP [apicoplast] + 0.41 UTP [apicoplast] + 0.46 ATP [apicoplast] <=> Pyrophosphate [apicoplast] + mRNA_a
168. Q00179_m: 0.31 ATP [mitochondrion] + 0.14 CTP [mitochondrion] + 0.14 GTP [mitochondrion] + 0.41 UTP [mitochondrion] <=> Pyrophosphate [mitochondrion] + mRNA_m
169. Q00180_c: 0.005 L-Tryptophanyl-tRNA(Trp) [cytosol] + 0.03 Glycyl-tRNA(Gly) [cytosol] + 0.04 L-Phenylalanyl-tRNA(Phe) [cytosol] + 0.03 L-Arginyl-tRNA(Arg) [cytosol] + 0.14 L-Asparaginyl-tRNA(Asn) [cytosol] + 0.06 L-Tyrosyl-tRNA(Tyr) [cytosol] + 0.12 L-Lysyl-tRNA [cytosol] + 0.08 L-Leucyl-tRNA [cytosol] + 0.02 L-Histidyl-tRNA(His) [cytosol] + 0.04 L-Threonyl-tRNA(Thr) [cytosol] + 3 mRNA_n [cytosol] + 0.02 L-Cysteinyl-tRNA(Cys) [cytosol] + 0.02 L-Alanyl-tRNA [cytosol] + 2 GTP [cytosol] + 0.07 L-Glutamyl-tRNA(Glu) [cytosol] + 0.03 Glutaminyl-tRNA [cytosol] + 0.09 L-Isoleucyl-tRNA(Ile) [cytosol] + 0.06 L-Seryl-tRNA(Ser) [cytosol] + 0.04 L-Valyl-tRNA(Val) [cytosol] + 0.02 L-Prolyl-tRNA(Pro) [cytosol] + 0.06 L-Aspartyl-tRNA(Asp) [cytosol] + 0.02 L-Methionyl-tRNA [cytosol] <=> 0.07 tRNA(Glu) [cytosol] + 0.02 tRNA(Cys) [cytosol] + 0.09 tRNA(Ile) [cytosol] + 0.04 tRNA(Val) [cytosol] + 0.03 tRNA(Gly) [cytosol] + 0.005 tRNA(Trp) [cytosol] + 0.08 tRNA(Leu) [cytosol] + Protein [cytosol] + 0.294 CMP [cytosol] + 0.42 GMP [cytosol] + 0.03 tRNA(Gln) [cytosol] + 0.02 tRNA(Ala) [cytosol] + 2 Orthophosphate [cytosol] + 0.06 tRNA(Tyr) [cytosol] + 0.02 tRNA(Met) [cytosol] + 0.14 tRNA(Asn) [cytosol] + 0.04 tRNA(Phe) [cytosol] + 2 GDP [cytosol] + 1.35 AMP [cytosol] + 0.03 tRNA(Arg) [cytosol] + 0.93 UMP [cytosol] + 0.04 tRNA(Thr) [cytosol] + 0.12 tRNA(Lys) [cytosol] + 0.02 tRNA(His) [cytosol] + 0.02 tRNA(Pro) [cytosol] + 0.06 tRNA(Asp) [cytosol] + 0.06 tRNA(Ser) [cytosol]
170. Q00181_a: 0.01 L-Cysteinyl-tRNA(Cys) [apicoplast] + 0.03 L-Threonyl-tRNA(Thr) [apicoplast] + 0.02 L-Prolyl-tRNA(Pro) [apicoplast] + 0.13 L-Lysyl-tRNA [apicoplast] + 0.02 L-Valyl-tRNA(Val) [apicoplast] + 0.01 L-Histidyl-tRNA(His) [apicoplast] + 0.11 L-Tyrosyl-tRNA(Tyr) [apicoplast] + 0.01 L-Methionyl-tRNA [apicoplast] + 0.02 Glutaminyl-tRNA [apicoplast] + 0.004 L-Tryptophanyl-tRNA(Trp) [apicoplast] + 0.06 L-Phenylalanyl-tRNA(Phe) [apicoplast] + 0.02 L-Aspartyl-tRNA(Asp) [apicoplast] + 0.15 L-Asparaginyl-tRNA(Asn) [apicoplast] + 0.01 L-Arginyl-tRNA(Arg) [apicoplast] + 0.03 Glycyl-tRNA(Gly) [apicoplast] + 0.01 L-Alanyl-tRNA [apicoplast] + 0.18 L-Isoleucyl-tRNA(Ile) [apicoplast] + 0.02 L-Glutamyl-tRNA(Glu) [apicoplast] + 0.13 L-Leucyl-tRNA [apicoplast] + 3 mRNA_a + 2 GTP [apicoplast] + 0.05 L-Seryl-tRNA(Ser) [apicoplast] <=> 0.24 GMP [apicoplast] + 0.02 tRNA(Asp) [apicoplast] + 0.15 CMP [apicoplast] + 0.03 tRNA(Thr) [apicoplast] + 1.38 AMP [apicoplast] + 0.03 tRNA(Gly) [apicoplast] + 0.01 tRNA(Arg) [apicoplast] + 0.02 tRNA(Pro) [apicoplast] + 0.02 tRNA(Val) [apicoplast] + 0.13 tRNA(Lys) [apicoplast] + 0.01 tRNA(Ala) [apicoplast] + 0.01 tRNA(His) [apicoplast] + 0.13 tRNA(Leu) [apicoplast] + 0.05 tRNA(Ser) [apicoplast] + 0.01 tRNA(Met) [apicoplast] + 0.11 tRNA(Tyr) [apicoplast] + 0.004 tRNA(Trp) [apicoplast] + 0.18 tRNA(Ile) [apicoplast] + 1.2 UMP [apicoplast] + Protein [apicoplast] + 0.01 tRNA(Cys) [apicoplast] + 0.06 tRNA(Phe) [apicoplast] + 0.02 tRNA(Gln) [apicoplast] + 2 Orthophosphate [apicoplast] + 2 GDP [apicoplast] + 0.02 tRNA(Glu) [apicoplast] + 0.15 tRNA(Asn) [apicoplast]